prr1 regulon
Schizosaccharomyces pombe, Gene Ontology annotations (PomBase)

Regulator gene: SPAC8C9.14, stress-responsive DNA-binding transcription factor Prr1

Activated targets (4):
- ste11 (SPBC32C12.02), DNA-binding transcription factor Ste11: target of DNA-binding transcription activator activity, RNA polymerase II-specific, direct assay, during or as part of positive regulation of conjugation with cellular fusion, PMID 11129048
- srx1 (SPBC106.02c), sulfiredoxin: target of positive regulation of transcription by RNA polymerase II, mutant phenotype, during or as part of cellular response to oxidative stress, PMID 22344694
- trr1 (SPBC3F6.03), thioredoxin reductase Trr1: target of positive regulation of transcription by RNA polymerase II, mutant phenotype, during or as part of cellular response to oxidative stress, PMID 22344694
- ctt1 (SPCC757.07c), catalase A: target of positive regulation of transcription by RNA polymerase II, mutant phenotype, during or as part of cellular response to oxidative stress, PMID 22344694

Targets with no stated sign (129):
- psu1 (SPAC1002.13c), beta-glucosidase Psu1: target of RNA polymerase II cis-regulatory region sequence-specific DNA binding, high-throughput direct assay, PMID 40015273
- SPOM_SPAC1002.20 (SPAC1002.20), uncharacterized protein: target of RNA polymerase II cis-regulatory region sequence-specific DNA binding, high-throughput direct assay, PMID 40015273
- SPOM_SPAC1039.02 (SPAC1039.02), phosphoprotein phosphatase: target of RNA polymerase II cis-regulatory region sequence-specific DNA binding, high-throughput direct assay, PMID 40015273
- pma1 (SPAC1071.10c), P3-type proton ATPase Pma1: target of RNA polymerase II cis-regulatory region sequence-specific DNA binding, high-throughput direct assay, PMID 40015273
- sir1 (SPAC10F6.01c), sulfite reductase beta subunit Sir1: target of RNA polymerase II cis-regulatory region sequence-specific DNA binding, high-throughput direct assay, PMID 40015273
- igo1 (SPAC10F6.16), serine/threonine protein phosphatase inhibitor Igo1: target of RNA polymerase II cis-regulatory region sequence-specific DNA binding, high-throughput direct assay, PMID 40015273
- ppk1 (SPAC110.01), serine/threonine protein kinase Ppk1: target of RNA polymerase II cis-regulatory region sequence-specific DNA binding, high-throughput direct assay, PMID 40015273
- SPOM_SPAC110.06 (SPAC110.06), uncharacterized protein: target of RNA polymerase II cis-regulatory region sequence-specific DNA binding, high-throughput direct assay, PMID 40015273
- SPOM_SPAC11D3.04C (SPAC11D3.04c), polyketide cyclase SnoaL-like domain protein: target of RNA polymerase II cis-regulatory region sequence-specific DNA binding, high-throughput direct assay, PMID 40015273
- mfs2 (SPAC11D3.05), MFS family membrane transporter: target of RNA polymerase II cis-regulatory region sequence-specific DNA binding, high-throughput direct assay, PMID 40015273
- SPOM_SPAC11D3.06 (SPAC11D3.06), MatE family transporter: target of RNA polymerase II cis-regulatory region sequence-specific DNA binding, high-throughput direct assay, PMID 40015273
- pyp3 (SPAC11E3.09), protein tyrosine phosphatase Pyp3: target of RNA polymerase II cis-regulatory region sequence-specific DNA binding, high-throughput direct assay, PMID 40015273
- SPOM_SPAC1399.01C (SPAC1399.01c), transporter: target of RNA polymerase II cis-regulatory region sequence-specific DNA binding, high-throughput direct assay, PMID 40015273
- SPOM_SPAC1399.06 (SPAC1399.06), uncharacterized protein: target of RNA polymerase II cis-regulatory region sequence-specific DNA binding, high-throughput direct assay, PMID 40015273
- pap1 (SPAC1783.07c), DNA-binding transcription factor, oxidative stress-responsive Pap1/Caf3: target of RNA polymerase II cis-regulatory region sequence-specific DNA binding, high-throughput direct assay, PMID 40015273
- SPOM_SPAC17A2.11 (SPAC17A2.11), uncharacterized protein: target of RNA polymerase II cis-regulatory region sequence-specific DNA binding, high-throughput direct assay, PMID 40015273
- pex7 (SPAC17D4.01), peroxin-7: target of RNA polymerase II cis-regulatory region sequence-specific DNA binding, high-throughput direct assay, PMID 40015273
- SPOM_SPAC1834.13 (SPAC1834.13), uncharacterized protein: target of RNA polymerase II cis-regulatory region sequence-specific DNA binding, high-throughput direct assay, PMID 40015273
- imp4 (SPAC19A8.07c), U3 snoRNP-associated protein Imp4: target of RNA polymerase II cis-regulatory region sequence-specific DNA binding, high-throughput direct assay, PMID 40015273
- cpy1 (SPAC19G12.10c), vacuolar carboxypeptidase Y: target of RNA polymerase II cis-regulatory region sequence-specific DNA binding, high-throughput direct assay, PMID 40015273
- plb1 (SPAC1A6.04c), lysophospholipase 1: target of RNA polymerase II cis-regulatory region sequence-specific DNA binding, high-throughput direct assay, PMID 40015273
- SPOM_SPAC22F8.03C (SPAC22F8.03c), uncharacterized protein: target of RNA polymerase II cis-regulatory region sequence-specific DNA binding, high-throughput direct assay, PMID 40015273
- mug35 (SPAC22H12.01c), protein mug35: target of RNA polymerase II cis-regulatory region sequence-specific DNA binding, high-throughput direct assay, PMID 40015273
- tfg3 (SPAC22H12.02), TFIID, TFIIF, Ino80, SWI/SNF, and NuA4 complex YEATS family subunit Tfg3: target of RNA polymerase II cis-regulatory region sequence-specific DNA binding, high-throughput direct assay, PMID 40015273
- sib1 (SPAC23G3.02c), ferrichrome synthetase Sib1: target of RNA polymerase II cis-regulatory region sequence-specific DNA binding, high-throughput direct assay, PMID 40015273
- sib2 (SPAC23G3.03), ornithine N5 monooxygenase: target of RNA polymerase II cis-regulatory region sequence-specific DNA binding, high-throughput direct assay, PMID 40015273
- SPOM_SPAC26F1.11 (SPAC26F1.11), uncharacterized protein: target of RNA polymerase II cis-regulatory region sequence-specific DNA binding, high-throughput direct assay, PMID 40015273
- SPOM_SPAC26H5.09C (SPAC26H5.09c), gfo/idh/mocA family oxidoreductase: target of RNA polymerase II cis-regulatory region sequence-specific DNA binding, high-throughput direct assay, PMID 40015273
- SPOM_SPAC27E2.11C (SPAC27E2.11c), Schizosaccharomyces specific protein: target of RNA polymerase II cis-regulatory region sequence-specific DNA binding, high-throughput direct assay, PMID 40015273
- cbm1 (SPAC2E1P3.05c), cellulose-binding domain-containing protein: target of RNA polymerase II cis-regulatory region sequence-specific DNA binding, high-throughput direct assay, PMID 40015273
- prz1 (SPAC4G8.13c), calcineurin-responsive transcription factor Prz1: target of RNA polymerase II cis-regulatory region sequence-specific DNA binding, high-throughput direct assay, PMID 40015273
- cmb1 (SPAC4G9.11c), cytosine-mismatch-binding protein 1: target of RNA polymerase II cis-regulatory region sequence-specific DNA binding, high-throughput direct assay, PMID 40015273
- idn1 (SPAC4G9.12), gluconokinase: target of RNA polymerase II cis-regulatory region sequence-specific DNA binding, high-throughput direct assay, PMID 40015273
- SPOM_SPAC521.03 (SPAC521.03), dehydrogenase: target of RNA polymerase II cis-regulatory region sequence-specific DNA binding, high-throughput direct assay, PMID 40015273
- acp2 (SPAC631.01c), F-actin-capping protein beta subunit acp2: target of RNA polymerase II cis-regulatory region sequence-specific DNA binding, high-throughput direct assay, PMID 40015273
- bdf2 (SPAC631.02), bromodomain-containing protein: target of RNA polymerase II cis-regulatory region sequence-specific DNA binding, high-throughput direct assay, PMID 40015273
- alg3 (SPAC7D4.06c), dolichol-P-Man-dependent alpha(1-3) mannosyltransferase Alg3: target of RNA polymerase II cis-regulatory region sequence-specific DNA binding, high-throughput direct assay, PMID 40015273
- trx1 (SPAC7D4.07c), thioredoxin Trx1: target of RNA polymerase II cis-regulatory region sequence-specific DNA binding, high-throughput direct assay, PMID 40015273
- SPOM_SPAC7D4.08 (SPAC7D4.08), uncharacterized protein: target of RNA polymerase II cis-regulatory region sequence-specific DNA binding, high-throughput direct assay, PMID 40015273
- yhb1 (SPAC869.02c), nitric oxide dioxygenase: target of RNA polymerase II cis-regulatory region sequence-specific DNA binding, high-throughput direct assay, PMID 40015273
- leu2 (SPAC9E9.03), 3-isopropylmalate dehydratase Leu2: target of RNA polymerase II cis-regulatory region sequence-specific DNA binding, high-throughput direct assay, PMID 40015273
- mug153 (SPACUNK4.19), protein mug153: target of RNA polymerase II cis-regulatory region sequence-specific DNA binding, high-throughput direct assay, PMID 40015273
- uaf2 (SPAP8A3.06), U2 auxiliary factor small subunit Uaf2: target of RNA polymerase II cis-regulatory region sequence-specific DNA binding, high-throughput direct assay, PMID 40015273
- pfl2 (SPAPB15E9.01c), protein Pfl2: target of RNA polymerase II cis-regulatory region sequence-specific DNA binding, high-throughput direct assay, PMID 40015273
- rpn502 (SPAPB8E5.02c), 19S proteasome regulatory subunit Rpn502: target of RNA polymerase II cis-regulatory region sequence-specific DNA binding, high-throughput direct assay, PMID 40015273
- mae1 (SPAPB8E5.03), plasma membrane malate/succinate:proton symporter Mae1: target of RNA polymerase II cis-regulatory region sequence-specific DNA binding, high-throughput direct assay, PMID 40015273
- exg1 (SPBC1105.05), cell wall glucan 1,6-beta-glucosidase Exg1: target of RNA polymerase II cis-regulatory region sequence-specific DNA binding, high-throughput direct assay, PMID 40015273
- tam12 (SPBC1105.19), protein tam12: target of RNA polymerase II cis-regulatory region sequence-specific DNA binding, high-throughput direct assay, PMID 40015273
- ptr2 (SPBC13A2.04c), PTR family peptide transporter: target of RNA polymerase II cis-regulatory region sequence-specific DNA binding, high-throughput direct assay, PMID 40015273
- ght4 (SPBC1683.08), hexose transporter Ght4: target of RNA polymerase II cis-regulatory region sequence-specific DNA binding, high-throughput direct assay, PMID 40015273
- fhn1 (SPBC1685.13), eisosome assembly protein Fhn1: target of RNA polymerase II cis-regulatory region sequence-specific DNA binding, high-throughput direct assay, PMID 40015273
- zrt1 (SPBC16D10.06), high-affinity Zn(2+) transporter Zrt1: target of RNA polymerase II cis-regulatory region sequence-specific DNA binding, high-throughput direct assay, PMID 40015273
- nrf1 (SPBC21B10.04c), vacuolar transporter chaperone (VTC) complex, GTPase regulator subunit Nrf1: target of RNA polymerase II cis-regulatory region sequence-specific DNA binding, high-throughput direct assay, PMID 40015273
- atf1 (SPBC29B5.01), Atf-CREB family transcription factor Atf1: target of RNA polymerase II cis-regulatory region sequence-specific DNA binding, high-throughput direct assay, PMID 40015273
- SPOM_SPBC31A8.02 (SPBC31A8.02), pseudo: target of RNA polymerase II cis-regulatory region sequence-specific DNA binding, high-throughput direct assay, PMID 40015273
- nep2 (SPBC32H8.02c), NEDD8 protease Nep2: target of RNA polymerase II cis-regulatory region sequence-specific DNA binding, high-throughput direct assay, PMID 40015273
- SPOM_SPBC32H8.15 (SPBC32H8.15), uncharacterized protein: target of RNA polymerase II cis-regulatory region sequence-specific DNA binding, high-throughput direct assay, PMID 40015273
- but2 (SPBC3D6.02), But2 family protein But2: target of RNA polymerase II cis-regulatory region sequence-specific DNA binding, high-throughput direct assay, PMID 40015273
- usp102 (SPBC4B4.07c), U1 snRNP-associated protein Usp102: target of RNA polymerase II cis-regulatory region sequence-specific DNA binding, high-throughput direct assay, PMID 40015273
- ght2 (SPBC4B4.08), plasma membrane glucose/fructose:proton symporter Ght2: target of RNA polymerase II cis-regulatory region sequence-specific DNA binding, high-throughput direct assay, PMID 40015273
- SPOM_SPBC887.16 (SPBC887.16), uncharacterized protein: target of RNA polymerase II cis-regulatory region sequence-specific DNA binding, high-throughput direct assay, PMID 40015273
- SPOM_SPBC887.17 (SPBC887.17), transmembrane transporter: target of RNA polymerase II cis-regulatory region sequence-specific DNA binding, high-throughput direct assay, PMID 40015273
- cmt2 (SPBPB21E7.04c), catechol O-methyltransferase 2: target of RNA polymerase II cis-regulatory region sequence-specific DNA binding, high-throughput direct assay, PMID 40015273
- SPOM_SPBPJ4664.02 (SPBPJ4664.02), glycoprotein: target of RNA polymerase II cis-regulatory region sequence-specific DNA binding, high-throughput direct assay, PMID 40015273
- spc7 (SPCC1020.02), outer kinetochore KNL network protein, KNL-1 family member, blinkin, Spc7: target of RNA polymerase II cis-regulatory region sequence-specific DNA binding, high-throughput direct assay, PMID 40015273
- SPOM_SPCC1235.01 (SPCC1235.01), uncharacterized protein: target of RNA polymerase II cis-regulatory region sequence-specific DNA binding, high-throughput direct assay, PMID 40015273
- wtf11 (SPCC1281.08), wtf element Wtf11: target of RNA polymerase II cis-regulatory region sequence-specific DNA binding, high-throughput direct assay, PMID 40015273
- dbp9 (SPCC1494.06c), ATP-dependent RNA helicase Dbp9: target of RNA polymerase II cis-regulatory region sequence-specific DNA binding, high-throughput direct assay, PMID 40015273
- trm732 (SPCC1494.07), tRNA methylation protein: target of RNA polymerase II cis-regulatory region sequence-specific DNA binding, high-throughput direct assay, PMID 40015273
- SPOM_SPCC1620.06C (SPCC1620.06c), ribose-phosphate pyrophosphokinase: target of RNA polymerase II cis-regulatory region sequence-specific DNA binding, high-throughput direct assay, PMID 40015273
- sap1 (SPCC1672.02c), switch-activating protein Sap1: target of RNA polymerase II cis-regulatory region sequence-specific DNA binding, high-throughput direct assay, PMID 40015273
- cgs2 (SPCC285.09c), dual-specifity cAMP/cGMP phosphodiesterase Cgs2: target of RNA polymerase II cis-regulatory region sequence-specific DNA binding, high-throughput direct assay, PMID 40015273
- imt2 (SPCC4F11.04c), mannosyltransferase Imt2: target of RNA polymerase II cis-regulatory region sequence-specific DNA binding, high-throughput direct assay, PMID 40015273
- SPOM_SPCC4F11.05 (SPCC4F11.05), uncharacterized protein: target of RNA polymerase II cis-regulatory region sequence-specific DNA binding, high-throughput direct assay, PMID 40015273
- tpx1 (SPCC576.03c), thioredoxin peroxidase Tpx1: target of RNA polymerase II cis-regulatory region sequence-specific DNA binding, high-throughput direct assay, PMID 40015273
- SPOM_SPCC576.17C (SPCC576.17c), pyridoxamine/pyridoxine/pyridoxal transmembrane transporter: target of RNA polymerase II cis-regulatory region sequence-specific DNA binding, high-throughput direct assay, PMID 40015273
- duc1 (SPCC594.01), protein duc1: target of RNA polymerase II cis-regulatory region sequence-specific DNA binding, high-throughput direct assay, PMID 40015273
- SPOM_SPCC757.11C (SPCC757.11c), transporter: target of RNA polymerase II cis-regulatory region sequence-specific DNA binding, high-throughput direct assay, PMID 40015273
- SPOM_SPCC794.04C (SPCC794.04c), transporter: target of RNA polymerase II cis-regulatory region sequence-specific DNA binding, high-throughput direct assay, PMID 40015273
- SPOM_SPCC794.16 (SPCC794.16), uncharacterized protein: target of RNA polymerase II cis-regulatory region sequence-specific DNA binding, high-throughput direct assay, PMID 40015273
- SPOM_SPCTRNAHIS.03 (SPCTRNAHIS.03), tRNA-His: target of RNA polymerase II cis-regulatory region sequence-specific DNA binding, high-throughput direct assay, PMID 40015273
- SPOM_SPCTRNAHIS.04 (SPCTRNAHIS.04), tRNA-His: target of RNA polymerase II cis-regulatory region sequence-specific DNA binding, high-throughput direct assay, PMID 40015273
- SPOM_SPNCRNA.100 (SPNCRNA.100), ncRNA: target of RNA polymerase II cis-regulatory region sequence-specific DNA binding, high-throughput direct assay, PMID 40015273
- SPOM_SPNCRNA.1035 (SPNCRNA.1035), ncRNA: target of RNA polymerase II cis-regulatory region sequence-specific DNA binding, high-throughput direct assay, PMID 40015273
- SPOM_SPNCRNA.1054 (SPNCRNA.1054), ncRNA: target of RNA polymerase II cis-regulatory region sequence-specific DNA binding, high-throughput direct assay, PMID 40015273
- SPOM_SPNCRNA.1088 (SPNCRNA.1088), ncRNA: target of RNA polymerase II cis-regulatory region sequence-specific DNA binding, high-throughput direct assay, PMID 40015273
- SPOM_SPNCRNA.1089 (SPNCRNA.1089), ncRNA: target of RNA polymerase II cis-regulatory region sequence-specific DNA binding, high-throughput direct assay, PMID 40015273
- SPOM_SPNCRNA.1116 (SPNCRNA.1116), ncRNA: target of RNA polymerase II cis-regulatory region sequence-specific DNA binding, high-throughput direct assay, PMID 40015273
- SPOM_SPNCRNA.1133 (SPNCRNA.1133), ncRNA: target of RNA polymerase II cis-regulatory region sequence-specific DNA binding, high-throughput direct assay, PMID 40015273
- prl12 (SPNCRNA.12), ncRNA: target of RNA polymerase II cis-regulatory region sequence-specific DNA binding, high-throughput direct assay, PMID 40015273
- SPOM_SPNCRNA.1258 (SPNCRNA.1258), ncRNA: target of RNA polymerase II cis-regulatory region sequence-specific DNA binding, high-throughput direct assay, PMID 40015273
- SPOM_SPNCRNA.1259 (SPNCRNA.1259), ncRNA: target of RNA polymerase II cis-regulatory region sequence-specific DNA binding, high-throughput direct assay, PMID 40015273
- SPOM_SPNCRNA.1260 (SPNCRNA.1260), ncRNA: target of RNA polymerase II cis-regulatory region sequence-specific DNA binding, high-throughput direct assay, PMID 40015273
- SPOM_SPNCRNA.1304 (SPNCRNA.1304), ncRNA: target of RNA polymerase II cis-regulatory region sequence-specific DNA binding, high-throughput direct assay, PMID 40015273
- tos2 (SPNCRNA.131), ncRNA: target of RNA polymerase II cis-regulatory region sequence-specific DNA binding, high-throughput direct assay, PMID 40015273
- SPOM_SPNCRNA.1318 (SPNCRNA.1318), ncRNA: target of RNA polymerase II cis-regulatory region sequence-specific DNA binding, high-throughput direct assay, PMID 40015273
- SPOM_SPNCRNA.137 (SPNCRNA.137), ncRNA: target of RNA polymerase II cis-regulatory region sequence-specific DNA binding, high-throughput direct assay, PMID 40015273
- SPOM_SPNCRNA.1416 (SPNCRNA.1416), ncRNA: target of RNA polymerase II cis-regulatory region sequence-specific DNA binding, high-throughput direct assay, PMID 40015273
- SPOM_SPNCRNA.1425 (SPNCRNA.1425), ncRNA: target of RNA polymerase II cis-regulatory region sequence-specific DNA binding, high-throughput direct assay, PMID 40015273
- SPOM_SPNCRNA.1441 (SPNCRNA.1441), ncRNA: target of RNA polymerase II cis-regulatory region sequence-specific DNA binding, high-throughput direct assay, PMID 40015273
- SPOM_SPNCRNA.1447 (SPNCRNA.1447), ncRNA: target of RNA polymerase II cis-regulatory region sequence-specific DNA binding, high-throughput direct assay, PMID 40015273
- SPOM_SPNCRNA.1460 (SPNCRNA.1460), ncRNA: target of RNA polymerase II cis-regulatory region sequence-specific DNA binding, high-throughput direct assay, PMID 40015273
- SPOM_SPNCRNA.1598 (SPNCRNA.1598), ncRNA: target of RNA polymerase II cis-regulatory region sequence-specific DNA binding, high-throughput direct assay, PMID 40015273
- SPOM_SPNCRNA.1599 (SPNCRNA.1599), ncRNA: target of RNA polymerase II cis-regulatory region sequence-specific DNA binding, high-throughput direct assay, PMID 40015273
- SPOM_SPNCRNA.1609 (SPNCRNA.1609), ncRNA: target of RNA polymerase II cis-regulatory region sequence-specific DNA binding, high-throughput direct assay, PMID 40015273
- SPOM_SPNCRNA.1617 (SPNCRNA.1617), ncRNA: target of RNA polymerase II cis-regulatory region sequence-specific DNA binding, high-throughput direct assay, PMID 40015273
- SPOM_SPNCRNA.1622 (SPNCRNA.1622), ncRNA: target of RNA polymerase II cis-regulatory region sequence-specific DNA binding, high-throughput direct assay, PMID 40015273
- SPOM_SPNCRNA.1626 (SPNCRNA.1626), ncRNA: target of RNA polymerase II cis-regulatory region sequence-specific DNA binding, high-throughput direct assay, PMID 40015273
- SPOM_SPNCRNA.253 (SPNCRNA.253), ncRNA: target of RNA polymerase II cis-regulatory region sequence-specific DNA binding, high-throughput direct assay, PMID 40015273
- SPOM_SPNCRNA.282 (SPNCRNA.282), ncRNA: target of RNA polymerase II cis-regulatory region sequence-specific DNA binding, high-throughput direct assay, PMID 40015273
- SPOM_SPNCRNA.286 (SPNCRNA.286), ncRNA: target of RNA polymerase II cis-regulatory region sequence-specific DNA binding, high-throughput direct assay, PMID 40015273
- SPOM_SPNCRNA.298 (SPNCRNA.298), ncRNA: target of RNA polymerase II cis-regulatory region sequence-specific DNA binding, high-throughput direct assay, PMID 40015273
- SPOM_SPNCRNA.466 (SPNCRNA.466), ncRNA: target of RNA polymerase II cis-regulatory region sequence-specific DNA binding, high-throughput direct assay, PMID 40015273
- SPOM_SPNCRNA.511 (SPNCRNA.511), ncRNA: target of RNA polymerase II cis-regulatory region sequence-specific DNA binding, high-throughput direct assay, PMID 40015273
- prl53 (SPNCRNA.53), ncRNA: target of RNA polymerase II cis-regulatory region sequence-specific DNA binding, high-throughput direct assay, PMID 40015273
- SPOM_SPNCRNA.585 (SPNCRNA.585), ncRNA: target of RNA polymerase II cis-regulatory region sequence-specific DNA binding, high-throughput direct assay, PMID 40015273
- meu20 (SPNCRNA.587), ncRNA: target of RNA polymerase II cis-regulatory region sequence-specific DNA binding, high-throughput direct assay, PMID 40015273
- SPOM_SPNCRNA.626 (SPNCRNA.626), ncRNA: target of RNA polymerase II cis-regulatory region sequence-specific DNA binding, high-throughput direct assay, PMID 40015273
- SPOM_SPNCRNA.628 (SPNCRNA.628), ncRNA: target of RNA polymerase II cis-regulatory region sequence-specific DNA binding, high-throughput direct assay, PMID 40015273
- SPOM_SPNCRNA.684 (SPNCRNA.684), ncRNA: target of RNA polymerase II cis-regulatory region sequence-specific DNA binding, high-throughput direct assay, PMID 40015273
- SPOM_SPNCRNA.685 (SPNCRNA.685), ncRNA: target of RNA polymerase II cis-regulatory region sequence-specific DNA binding, high-throughput direct assay, PMID 40015273
- tos1 (SPNCRNA.69), ncRNA: target of RNA polymerase II cis-regulatory region sequence-specific DNA binding, high-throughput direct assay, PMID 40015273
- SPOM_SPNCRNA.692 (SPNCRNA.692), ncRNA: target of RNA polymerase II cis-regulatory region sequence-specific DNA binding, high-throughput direct assay, PMID 40015273
- SPOM_SPNCRNA.724 (SPNCRNA.724), ncRNA: target of RNA polymerase II cis-regulatory region sequence-specific DNA binding, high-throughput direct assay, PMID 40015273
- SPOM_SPNCRNA.728 (SPNCRNA.728), ncRNA: target of RNA polymerase II cis-regulatory region sequence-specific DNA binding, high-throughput direct assay, PMID 40015273
- SPOM_SPNCRNA.92 (SPNCRNA.92), ncRNA: target of RNA polymerase II cis-regulatory region sequence-specific DNA binding, high-throughput direct assay, PMID 40015273
- SPOM_SPNCRNA.93 (SPNCRNA.93), ncRNA: target of RNA polymerase II cis-regulatory region sequence-specific DNA binding, high-throughput direct assay, PMID 40015273
- SPOM_SPNCRNA.954 (SPNCRNA.954), ncRNA: target of RNA polymerase II cis-regulatory region sequence-specific DNA binding, high-throughput direct assay, PMID 40015273
- SPOM_SPNCRNA.963 (SPNCRNA.963), ncRNA: target of RNA polymerase II cis-regulatory region sequence-specific DNA binding, high-throughput direct assay, PMID 40015273
